mir430c-14 (ZFIN:ZDB-MIRNAG-090929-226)
Organism: Danio rerio
Type: Gene Ontology causal activity model

Annotated activities:
- dre-mir-430c-14 acts causally upstream of or within ventricular system development [genetic interaction: PMID 20448148]